vancomycin resistance enabled by proteins encoded in vanA gene cluster (E. faecium)
GO-CAM causal activity model. Organism: Enterococcus faecium.
Gene products: vanA, vanH, vanR, vanS, vanX

Activities:
1. phosphorelay sensor kinase activity, enabled by vanS [PMID 8494882, PMID 8664263]
   input: vanR [PMID 8664263]
   occurs in: plasma membrane [PMID 8494882]
   part of: phosphorelay signal transduction system (part of response to antibiotic) [PMID 8494882]
   small-molecule activator (+): vancomycin (located in extracellular region)
   directly positively regulates (+) step 5 (vanR transcription cis-regulatory region binding) [PMID 8494882, PMID 8664263]; step 3 (vanR transcription cis-regulatory region binding) [PMID 8494882, PMID 8664263]; step 2 (vanR transcription cis-regulatory region binding) [PMID 8494882, PMID 8664263]

2. transcription cis-regulatory region binding, enabled by vanR [PMID 8161518]
   input: vanA [PMID 8161518]
   part of: positive regulation of DNA-templated transcription (part of response to antibiotic) [PMID 1556077]
   indirectly positively regulates (+) step 7 (vanA D-alanine-(R)-lactate ligase activity) [PMID 8161518]

3. transcription cis-regulatory region binding, enabled by vanR [PMID 8161518]
   input: vanH [PMID 8161518]
   part of: positive regulation of DNA-templated transcription (part of response to antibiotic) [PMID 8161518]
   indirectly positively regulates (+) step 4 (vanH D-lactate dehydrogenase activity) [PMID 8161518]

4. D-lactate dehydrogenase activity, enabled by vanH [PMID 1931965]
   output: (R)-lactate [PMID 1931965]
   part of: peptidoglycan biosynthetic process (part of response to antibiotic) [PMID 1931965]

5. transcription cis-regulatory region binding, enabled by vanR [PMID 8161518]
   input: vanX [PMID 8161518]
   part of: positive regulation of DNA-templated transcription (part of response to antibiotic) [PMID 1556077]
   indirectly positively regulates (+) step 6 (vanX D-Ala-D-Ala dipeptidase activity) [PMID 1556077]

6. D-Ala-D-Ala dipeptidase activity, enabled by vanX [PMID 7873524]
   D-alanyl-D-alanine => D-alanine [PMID 7873524]
   part of: peptidoglycan biosynthetic process (part of response to antibiotic) [PMID 7873524]

7. D-alanine-(R)-lactate ligase activity, enabled by vanA [PMID 1931965]
   (R)-lactate + D-alanine => D-alanyl-(R)-lactic acid [PMID 1931965]
   occurs in: plasma membrane [PMID 2266943]
   part of: peptidoglycan biosynthetic process (part of response to antibiotic) [PMID 1931965]
Other statements:
- extracellular region